STAMBP: pathway-derived functional interactions
Reactome functional interaction network. Organism: Homo sapiens.

- STAMBP acts on [activation] EGF, EGFR, STAMBPL1.
- STAMBP is functionally linked, without direction, to [same complex, shared input] STAM.